Regulon: HrcA regulon
Species: Agrobacterium tumefaciens str. C58 (Cereon)
Database: RegPrecise 3
Biological process: Heat shock response
Effector: Heat shock
Regulator family: HrcA
Regulator locus tag: Atu0328
Regulog: HrcA - Rhizobiales
Regulator type: Transcription factor
Regulation mode: repressor
Size: 2 genes in 1 operons
Method: comparative genomics reconstruction; positions are relative to the first gene's start codon

Regulated operons:
Operon groS-groL
  Site: CTGGCACTCCAACAAGGGGAGTGCTAA at -85 (score 6.6)
  groS (Atu0683): Heat shock protein 60 family co-chaperone GroES
  groL (Atu0682): Heat shock protein 60 family chaperone GroEL
